Caption: Pathway of hydrolytic and phosphorolytic starch degradation. The products of the hydrolytic pathway are maltose and Glu, which are exported to the cytosol to make Suc. The product of the phosphorolytic pathway is G6P, which is used by the pentose phosphate pathway at night and may be used to regenerate Calvin cycle intermediates during the day. Hatched arrows indicate steps that are currently uncertain. PWD, Phosphoglucan water dikinase; PGI, phosphoglucoisomerase; MEX1, maltose transporter; pGlcT, Glu transporter; DPE2, cytosolic glucanotransferase.
Paper: Carbon Balance and Circadian Regulation of Hydrolytic and Phosphorolytic Breakdown of Transitory Starch. Sean E. Weise, et al. Plant Physiol. 2006 Jul;141(3):879-886. PMC1489887, F1
Pathway figure: Pathway of hydrolytic and phosphorolytic starch degradation
